Serpina3f (MGI:MGI:2182838)
Organism: Mus musculus
Type: Gene Ontology causal activity model

Annotated activities:
- Serpina3f acts causally upstream of or within response to cytokine (occurs in bone marrow) [PMID 15795238]
- Serpina3f acts causally upstream of or within response to peptide hormone [PMID 15795238]
- Serpina3f acts causally upstream of or within response to bacterium [PMID 23012479]